Target: SHB
Organism: Homo sapiens
Identifier: Q15464
Protein name: SH2 domain-containing adapter protein B

Regulation collected from pathway and interaction resources:
1. FGFR1 (Fibroblast growth factor receptor 1) activates SHB [PhosphoPoint, SignaLink3; PMID 23331499, 7537362]
2. JAK1 (Tyrosine-protein kinase JAK1) acts on SHB [HPRD, NetPath, PhosphoPoint, SPIKE; PMID 12200137]
3. JAK3 (Tyrosine-protein kinase JAK3) acts on SHB [HPRD, NetPath, PhosphoPoint, SPIKE; PMID 12200137]
4. KDR (Vascular endothelial growth factor receptor 2) acts on SHB [HPRD, PhosphoPoint, Wang; PMID 15026417]
5. PDGFRA (Platelet-derived growth factor receptor alpha) acts on SHB [HPRD, PhosphoPoint; PMID 10837138]
6. SRC (Proto-oncogene tyrosine-protein kinase Src) acts on SHB [HPRD, PhosphoPoint, Wang; PMID 7537362]
7. ZAP70 (Tyrosine-protein kinase ZAP-70) acts on SHB [HPRD, NetPath, PhosphoPoint, SPIKE, Wang; PMID 12084069]
8. Signalling regulators without a cited paper, each acts on SHB: PDGFRB [PhosphoPoint]
9. AR (Androgen receptor) regulates transcription of SHB [HTRIdb; PMID 20610535]
10. Binding partners, no direction known: CRK [HPRD, SPIKE; PMID 10964504, 16713569]; ELK1 [Cui2007, Wang]; GRAP2 [HPRD, NetPath; PMID 12084069]; IL2RB [HPRD, NetPath, Wang; PMID 12200137]; IL2RG [HPRD, NetPath, SPIKE; PMID 12200137]; LAT [BioGRID, HPRD, NetPath, SPIKE, Wang; PMID 10488157, 12084069]; LCP2 [HPRD, NetPath, SPIKE, Wang; PMID 12084069]; SRF [Cui2007, Wang]; VAV1 [HPRD, NetPath, SPIKE, Wang; PMID 12084069]

Intercellular roles and location: intracellular, plasma membrane
NetPath pathways: Epidermal growth factor receptor (EGFR); Interleukin-2 (IL-2); T Cell Receptor (TCR)
SignaLink pathways: Receptor tyrosine kinase